Organisms with evidence: Arabidopsis thaliana col, Glycine max, Oryza sativa, Oryza sativa Japonica Group
Source: MetaCyc

Reactions in order:
1. palmitoyl-CoA + H2O => H+ + palmitate + coenzyme A (EC 3.1.2.2)
   enzyme: palmitoyl-CoA hydrolase [Homo sapiens], encoded by ACOT1 (Q86TX2); located in cytosol, cytoplasm
   enzyme: Acyl-coenzyme A thioesterase 8 [Homo sapiens], encoded by ACOT8 (O14734); located in peroxisomal lumen, peroxisome, mitochondrion, cytoplasm
   enzyme: acyl-coenzyme A thioester hydrolase, gene not recorded
   enzyme: Cytosolic acyl coenzyme A thioester hydrolase-like [Homo sapiens], encoded by ACOT7L (Q6ZUV0); located in nuclear lumen, cytosol, cytoplasm
   enzyme: palmitoyl-CoA thioesterase [Arabidopsis thaliana], encoded by ACH2 (At1g01710)
   enzyme: palmitoyl-CoA hydrolase [Homo sapiens], encoded by ACOT4 (Q8N9L9); located in peroxisome
   enzyme: palmitoyl-CoA hydrolase [Homo sapiens], encoded by ACOT2 (P49753); located in mitochondrion, mitochondrial lumen, peroxisome
   enzyme: palmitoyl-CoA hydrolase, gene not recorded (protein PHYLLO [multifunctional])
   enzyme: Cytosolic acyl coenzyme A thioester hydrolase [Homo sapiens], encoded by ACOT7 (O00154); located in cytosol, mitochondrion, cytoplasm, nuclear lumen
   enzyme: palmitoyl-CoA thioesterase [Arabidopsis thaliana], encoded by PHYLLO; located in chloroplast
   enzyme: palmitoyl-CoA thioesterase [Homo sapiens], encoded by @TAX-9606
2. palmitate + oxygen + a reduced [NADPH-hemoprotein reductase] => 16-hydroxypalmitate + an oxidized [NADPH-hemoprotein reductase] + H2O (EC 1.14.14.80)
   enzyme: palmitate ω-hydroxylase [Oryza sativa], encoded by CYP704B2 (Q8S7V0)
   enzyme: palmitate ω-hydroxylase [Arabidopsis thaliana], encoded by CYP704B1 (At1g69500), CYP86A8 (At2g45970)
3. 16-hydroxypalmitate + coenzyme A + ATP => 16-hydroxypalmitoyl-CoA + diphosphate + AMP (EC 6.2.1.3)
   enzyme: 16-hydroxypalmitoyl-CoA synthetase [Arabidopsis thaliana], encoded by LACS2 (At1g49430)
4. 16-hydroxypalmitoyl-CoA + NADPH + oxygen + H+ => 10,16-dihydroxypalmitoyl-CoA + NADP+ + H2O (EC 1.14.13.-)
   no enzyme is linked to this step in the database
5. 16-hydroxypalmitate + NADP+ => 16-oxo-palmitate + NADPH + H+ (EC 1.1.1.-)
   enzyme: 16-hydroxypalmitate dehydrogenase [Arabidopsis thaliana], encoded by HTH (At1g72970)
   follows step 2
6. 16-oxo-palmitate + NADP+ + H2O => hexadecanedioate + NADPH + 2 H+ (EC 1.2.1.-)
   no enzyme is linked to this step in the database
7. oleoyl-CoA + H2O => H+ + oleate + coenzyme A (EC 3.1.2.2)
   enzyme: oleoyl-CoA hydrolase [Homo sapiens], encoded by ACOT1 (Q86TX2); located in cytosol, cytoplasm
   enzyme: oleoyl-CoA thioesterase [Arabidopsis thaliana], encoded by ACH2 (At1g01710)
   enzyme: oleoyl-CoA hydrolase [Homo sapiens], encoded by ACOT2 (P49753); located in mitochondrion, mitochondrial lumen, peroxisome
   enzyme: oleoyl-CoA hydrolase [Homo sapiens], encoded by ACOT4 (Q8N9L9); located in peroxisome
8. oleate + a hydroperoxy-fatty-acyl-[lipid] => 9,10-epoxystearate + a hydroxy-fatty-acyl-[lipid] (EC 1.11.2.3)
   enzyme: oleate peroxygenase, gene not recorded (protein fatty acid peroxygenase (fatty acid hydroperoxide-dependent))
9. 9,10-epoxystearate + H2O => (9R,10S)-dihydroxystearate (EC 3.3.2.-)
   enzyme: 9,10-epoxystearate hydrolase, gene not recorded (protein fatty acid epoxide hydrolase)
10. (9R,10S)-dihydroxystearate + oxygen + a reduced [NADPH-hemoprotein reductase] => 9,10,18-trihydroxystearate + H2O + an oxidized [NADPH-hemoprotein reductase] (EC 1.14.14.80)
   enzyme: 9,10-dihydroxystearate 18-hydroxylase, gene not recorded (protein long-chain fatty acid ω-hydroxylase)
11. 9,10-epoxystearate + oxygen + a reduced [NADPH-hemoprotein reductase] => 9,10-epoxy-18-hydroxystearate + H2O + an oxidized [NADPH-hemoprotein reductase] (EC 1.14.14.80)
   enzyme: 9,10-epoxystearate 18-hydroxylase, gene not recorded (protein long-chain fatty acid ω-hydroxylase)
   follows step 8
12. oleate + oxygen + a reduced [NADPH-hemoprotein reductase] => 18-hydroxyoleate + an oxidized [NADPH-hemoprotein reductase] + H2O (EC 1.14.14.80)
   enzyme: oleate ω-hydroxylase [Arabidopsis thaliana], encoded by CYP704B1 (At1g69500), CYP86A8 (At2g45970)
   enzyme: oleate 18-hydroxylase [Arabidopsis thaliana], encoded by CYP86A1 (At5g58860); located in endoplasmic reticulum
   enzyme: oleate ω-hydroxylase [Oryza sativa], encoded by CYP704B2 (Q8S7V0)
   follows step 7
13. a hydroperoxy-fatty-acyl-[lipid] + 18-hydroxyoleate => 9,10-epoxy-18-hydroxystearate + a hydroxy-fatty-acyl-[lipid] (EC 1.11.2.3)
   enzyme: 18-hydroxyoleate peroxygenase, gene not recorded (protein fatty acid peroxygenase (fatty acid hydroperoxide-dependent))
14. 9,10-epoxy-18-hydroxystearate + H2O => 9,10,18-trihydroxystearate (EC 3.3.2.-)
   enzyme: 9,10-epoxy-18-hydroxystearate hydrolase, gene not recorded (protein fatty acid epoxide hydrolase)
   follows step 11
15. 18-hydroxyoleate + NADP+ => 18-oxo-oleate + NADPH + H+ (EC 1.1.1.-)
   enzyme: ω-hydroxyacid dehydrogenase, gene not recorded
   enzyme: 18-hydroxyoleate dehydrogenase [Arabidopsis thaliana], encoded by HTH (At1g72970)
   follows step 12
16. 18-oxo-oleate + NADP+ + H2O => α,ω-9Z-octadecenedioate + NADPH + 2 H+ (EC 1.2.1.-)
   no enzyme is linked to this step in the database

Genes (15): ACOT1, ACOT8, ACOT7L, ACH2, ACOT4, ACOT2, ACOT7, PHYLLO, @TAX-9606, CYP704B2, CYP704B1, CYP86A8, LACS2, HTH, CYP86A1

This is the pathway cutin biosynthesis

Identifier: PWY-321
Synonyms: cutin monomer biosynthesis
Pathway class: Epidermal Structures; Fatty Acid and Lipid Biosynthesis
Expected taxonomic range: Viridiplantae
References: PMID 17868380, 16404574, 18440267, 11493698, 25053648

Summary:
The plant cuticle is a lipophilic layer that covers all above-ground epidermal surfaces of vascular plants and functions as a barrier to control the movement of gas, water and solutes, as well as protect from plant pathogens. The cuticles is composed of two main ingredients - cutin and cuticular wax.

Cutin is a polymer comprised of ω-hydroxy fatty acids and their derivatives, interlinked via ester bonds and forming a polyester polymer of indeterminate size. There are two major families of cutin monomers, comprising C16 and C18 compounds. The C16 family consists mainly of 16-hydroxypalmitate and 9,16-dihydroxypalmitate and 10,16-dihydroxypalmitate. The C18 family consists mainly of 18-hydroxyoleate, 9,10-epoxy-18-hydroxystearate, and 9,10,18-trihydroxystearate.

Cutin biosynthesis consists of sequential reactions including the activation of acyl chains to acyl-CoAs by the long-chain acyl-CoA synthetase encoded by the LACS2 gene, hydroxylation and epoxidation catalyzed by several cytochrome P450 family members, and esterification to glycerol-3-phosphate by glycerol-3-phosphate acyltransferases (GPATs) [PMID 25053648]

Among the enzymes characterized from this pathway, the Arabidopsis CYP86A8 and CYP94C1 are fatty acid ω-hydroxylases that display distinct substrate specificities. CYP86A8 hydroxylates palmitate and stearate, but not expoxy fatty acids [PMID 11493698], while CYP94C1 metabolize the latter more effectively [PMID 17868380]. A CYP P450 activity detected in soybean also had preference towards fatty acid epoxides [Blee93].

Note that even though α,ω-Dicarboxylic acids are signatures of suberin (see suberin monomers biosynthesis) and are generally found only in trace level in cutin, they count for more than 50% of cutin monomers in Arabidopsis.
